EC 1.1.1.211: long-chain-3-hydroxyacyl-CoA dehydrogenase (BRENDA) (part 2 of 2)
Reaction: a long-chain (S)-3-hydroxyacyl-CoA + NAD+ = a long-chain 3-oxoacyl-CoA + NADH + H+

pH optimum:
- 7.2 (assay at); Homo sapiens, Rattus norvegicus [Griffin 2012, Tonin 2014]

Temperature optimum:
- 37 °C (assay at); Homo sapiens, Rattus norvegicus [Law 2007, Griffin 2012, Tonin 2014]

Cloning:
- DNA and amino acid sequence determination and analysis of genomic DNA from a women who survived acute fatty liver in pregnancy, the women does not carry the G1528C polymorphism; Homo sapiens [Kong 2007]
- gene HADHA; Homo sapiens [Erdol 2016]
- into XbaI- and HindIII-digested pK18mobsacB, resulting in plasmid pKXZ01; Pseudomonas putida [Ma 2009]

Purification:
- trifunctional enzyme: 2-enoyl-CoA hydratase/3-hydroxyacyl-CoA dehydrogenase/3-oxoacyl-CoA thiolase; Homo sapiens [Middleton 1994]

Application:
- degradation (when gene encoding 3-hydroxyacyl-CoA dehydrogenase is deleted, it is possible to produce medium-chain-length polyhydroxyalkanoates containing only two different monomer structures); Pseudomonas putida [Ma 2009]
- diagnostics (3-hydroxypalmitoleoyl-carnitine and other hydroxylated long chain acylcarnitines are markers of long-chain 3-hydroxyacyl-CoA dehydrogenase deficiency (LCHADD) and/or trifunctional protein (TFP) deficiency, while heptadecanoylcarnitine is a biomarker specific for propionic acidemia (PA) or methylmalonic acidemia (MMA) patients able to detect propionate disorders during expanded newborn screening); Homo sapiens [Malvagia 2015]
- medicine (case study on a Korean male newborn who presented with severe lactic acidosis, seizures, and heart failure and an increase of 3-hydroxy species: 3-OH-palmitoylcarnitine, at 0.44 nmol/ml, 3-hydroxylinoleylcarnitine, at 0.31 nmol/ml, and 3-hydroxyoleylcarnitine, at 0.51 nmol/ml. The findings suggest either long-chain 3-hydroxyacyl-coA dehydrogenase deficiency or complete MTP deficiency. The patient was a compound heterozygote for c.358dupT and c.1364T>G mutations. Although the patient was treated by reduction of glucose administration and supplementation of a medium-chain triglyceride-based diet with L-carnitine, he died 2 months after birth due to advanced cardiac failure); Homo sapiens [Park 2009]
- medicine (inverse correlation between enzyme activity and gestational age during second and third trimester of pregnancy, involvement of enzyme defects in a subset of pregnancy complications); Homo sapiens [Rakheja 2002]
- medicine (treatment of patients with defects in enzymic activity, provision of odd-chain species of medium fatty acids decreases the build-up of long-chain fatty acid oxidation intermediates in an in vitro skin fibroblast model); Homo sapiens [Jones 2004]

Names used:
- cf. EC 1.1.1.35; Homo sapiens [Gillingham 2005, Oey 2005]
- 2-enoyl-CoA hydratase/3-hydroxyacyl-CoA dehydrogenase/3-oxoacyl-CoA thiolase; Homo sapiens [Middleton 1994]
- 3-hydroxyacyl-CoA dehydrogenase; Pseudomonas putida [Ma 2009]
- enoyl-coenzyme A (CoA) hydratase/3-hydroxyacyl-CoA dehydrogenase/3-ketoacyl-CoA thiolase trifunctional protein; Rattus norvegicus [Uchida 1992]
- HADHA; Homo sapiens [Erdol 2016, Anderson 2013, Khare 2020]
- LCHAD; Homo sapiens, Rattus norvegicus, Mus musculus [Gillingham 2005, Oey 2005, Kong 2007, Griffin 2012, Tonin 2014, Hickmann 2015, Malvagia 2015, Polinati 2015, Tonin 2013, Haglind 2015, Erdol 2016, Anderson 2013, Cecatto 2016, Han 2015, Stinton 2021, Khare 2020]
- LHCAD; Homo sapiens [Law 2007]
- long chain 3-hydroxyacyl-CoA dehydrogenase; Homo sapiens [Erdol 2016]
- long chain fatty acid oxidase; Mus musculus [Han 2015]
- long-chain 3-hydroxy acyl-CoA dehydrogenase; Mus musculus, Homo sapiens [Khare 2020]
- long-chain 3-hydroxy-acyl-CoA dehydrogenase; Rattus norvegicus [Tonin 2014, Hickmann 2015, Cecatto 2016]
- long-chain 3-hydroxyacyl coenzyme A dehydrogenase; Homo sapiens [Griffin 2012]
- long-chain 3-hydroxyacyl-CoA dehydrogenase; Homo sapiens, Rattus norvegicus, Mus musculus [Law 2007, Malvagia 2015, Polinati 2015, Tonin 2013, Haglind 2015, Han 2015, Stinton 2021]
- long-chain L-3 hydroxyacyl-CoA dehydrogenase; Homo sapiens [Kong 2007]
- mitochondrial trifunctional protein; Homo sapiens [Park 2009]
- MTP; Homo sapiens [Park 2009]

References:
[Middleton 1994] Middleton, B. The mitochondrial long-chain trifunctional enzyme: 2-enoyl-CoA hydratase, 3-hydroxyacyl-CoA dehydrogenase and 3-oxoacyl-CoA thiolase (1994), Biochem. Soc. Trans., 22, 427-431.
[Uchida 1992] Uchida, Y.; Izai, K.; Orii, T.; Hashimoto, T. Novel fatty acid beta-oxidation enzymes in rat liver mitochondria. II. Purification and properties of enoyl-coenzyme A (CoA) hydratase/3-hydroxyacyl-CoA dehydrogenase/3-ketoacyl-CoA thiolase trifunctional protein (1992), J. Biol. Chem., 267, 1034-1041.
[Jones 2004] Jones, P.M.; Butt, Y.M.; Bennett, M.J. Effects of odd-numbered medium-chain fatty acids on the accumulation of long-chain 3-hydroxy-fatty acids in long-chain L-3-hydroxyacyl CoA dehydrogenase and mitochondrial trifunctional protein deficient skin fibroblasts (2004), Mol. Genet. Metab., 81, 96-99.
[Rakheja 2002] Rakheja, D.; Bennett, M.J.; Foster, B.M.; Domiati-Saad, R.; Rogers, B.B. Evidence for fatty acid oxidation in human placenta, and the relationship of fatty acid oxidation enzyme activities with gestational age (2002), Placenta, 23, 447-450.
[Gillingham 2005] Gillingham, M.B.; Weleber, R.G.; Neuringer, M.; Connor, W.E.; Mills, M.; van Calcar, S.; Ver Hoeve, J.; Wolff, J.; Harding, C.O. Effect of optimal dietary therapy upon visual function in children with long-chain 3-hydroxyacyl CoA dehydrogenase and trifunctional protein deficiency (2005), Mol. Genet. Metab., 86, 124-133.
[Oey 2005] Oey, N.A.; den Boer, M.E.; Wijburg, F.A.; Vekemans, M.; Auge, J.; Steiner, C.; Wanders, R.J.; Waterham, H.R.; Ruiter, J.P.; Attie-Bitach, T. Long-chain fatty acid oxidation during early human development (2005), Pediatr. Res., 57, 755-759.
[Law 2007] Law, L.K.; Tang, N.L.; Hui, J.; Ho, C.S.; Ruiter, J.; Fok, T.F.; Wanders, R.J.; Lam, C.W. A novel functional assay for simultaneous determination of total fatty acid beta-oxidation flux and acylcarnitine profiling in human skin fibroblasts using (2)H(31)-palmitate by isotope ratio mass spectrometry and electrospray tandem mass spectrometry (2007), Clin. Chim. Acta, 382, 25-30.
[Kong 2007] Kong, X.F.; Zhang, X.X.; Yu, Y.Y.; Shi, Q.; La, D.D.; Zhu-Ge, C.D.; Deng, L.; Gong, Q.M.; Shen, B.Y.; Peng, C.H.; Li, H.W. No mutation was found in the alpha-subunit of the mitochondrial tri-functional protein in one patient with severe acute fatty liver of pregnancy and her relatives (2007), J. Gastroenterol. Hepatol., 22, 2107-2111.
[Ma 2009] Ma, L.; Zhang, H.; Liu, Q.; Chen, J.; Zhang, J.; Chen, G.Q. Production of two monomer structures containing medium-chain-length polyhydroxyalkanoates by beta-oxidation-impaired mutant of Pseudomonas putida KT2442 (2009), Biores. Technol., 100, 4891-4894.
[Park 2009] Park, H.D.; Kim, S.R.; Ki, C.S.; Lee, S.Y.; Chang, Y.S.; Jin, D.K.; Park, W.S. Two novel HADHB gene mutations in a Korean patient with mitochondrial trifunctional protein deficiency (2009), Ann. Clin. Lab. Sci., 39, 399-404.
[Griffin 2012] Griffin, A.C.; Strauss, A.W.; Bennett, M.J.; Ernst, L.M. Mutations in long-chain 3-hydroxyacyl coenzyme A dehydrogenase are associated with placental maternal floor infarction/massive perivillous fibrin deposition (2012), Pediatr. Dev. Pathol., 15, 368-374.
[Tonin 2014] Tonin, A.M.; Amaral, A.U.; Busanello, E.N.; Gasparotto, J.; Gelain, D.P.; Gregersen, N.; Wajner, M. Mitochondrial bioenergetics deregulation caused by long-chain 3-hydroxy fatty acids accumulating in LCHAD and MTP deficiencies in rat brain: a possible role of mPTP opening as a pathomechanism in these disorders? (2014), Biochim. Biophys. Acta, 1842, 1658-1667.
[Hickmann 2015] Hickmann, F.H.; Cecatto, C.; Kleemann, D.; Monteiro, W.O.; Castilho, R.F.; Amaral, A.U.; Wajner, M. Uncoupling, metabolic inhibition and induction of mitochondrial permeability transition in rat liver mitochondria caused by the major long-chain hydroxyl monocarboxylic fatty acids accumulating in LCHAD deficiency (2015), Biochim. Biophys. Acta, 1847, 620-628.
[Malvagia 2015] Malvagia, S.; Haynes, C.A.; Grisotto, L.; Ombrone, D.; Funghini, S.; Moretti, E.; McGreevy, K.S.; Biggeri, A.; Guerrini, R.; Yahyaoui, R.; Garg, U.; Seeterlin, M.; Chace, D.; De Jesus, V.R.; la Marca, G. Heptadecanoylcarnitine (C17) a novel candidate biomarker for newborn screening of propionic and methylmalonic acidemias (2015), Clin. Chim. Acta, 450, 342-348.
[Polinati 2015] Polinati, P.P.; Ilmarinen, T.; Trokovic, R.; Hyotylainen, T.; Otonkoski, T.; Suomalainen, A.; Skottman, H.; Tyni, T. Patient-specific induced pluripotent stem cell-derived RPE cells: understanding the pathogenesis of retinopathy in long-chain 3-hydroxyacyl-CoA dehydrogenase deficiency (2015), Invest. Ophthalmol. Vis. Sci., 56, 3371-3382.
[Tonin 2013] Tonin, A.; Amaral, A.; Busanello, E.; Grings, M.; Castilho, R.; Wajner, M. Long-chain 3-hydroxy fatty acids accumulating in long-chain 3-hydroxyacyl-CoA dehydrogenase and mitochondrial trifunctional protein deficiencies uncouple oxidative phosphorylation in heart mitochondria (2013), J. Bioenerg. Biomembr., 45, 47-57.
[Haglind 2015] Haglind, C.; Nordenstroem, A.; Ask, S.; von Doebeln, U.; Gustafsson, J.; Stenlid, M. Increased and early lipolysis in children with long-chain 3-hydroxyacyl-CoA dehydrogenase (LCHAD) deficiency during fast (2015), J. Inherit. Metab. Dis., 38, 315-322.
[Erdol 2016] Erdol, S.; Ture, M.; Baytan, B.; Yakut, T.; Saglam, H. An unusual case of LCHAD deficiency presenting with a clinical picture of hemophagocytic lymphohistiocytosis: secondary HLH or coincidence? (2016), J. Pediatr. Hematol. Oncol., 38, 661-662.
[Anderson 2013] Anderson, S.; Brooks, S.S. When the usual symptoms become an unusual diagnosis: a case report of trifunctional protein complex (2013), Neonatal Netw., 32, 262-273.
[Cecatto 2016] Cecatto, C.; Godoy, K.d.o.s..S.; da Silva, J.C.; Amaral, A.U.; Wajner, M. Disturbance of mitochondrial functions provoked by the major long-chain 3-hydroxylated fatty acids accumulating in MTP and LCHAD deficiencies in skeletal muscle (2016), Toxicol. In Vitro, 36, 1-9.
[Han 2015] Han, Y.; Yang, Z.; Ding, X.; Yu, H.; Yi, Y. Expression of long chain fatty acid oxidase in maternal and fetal tissues in preeclampsia-like mouse model in mid-gestation (2015), Zhonghua Yi Xue Za Zhi, 95, 26-29.
[Stinton 2021] Stinton, C.; Fraser, H.; Geppert, J.; Johnson, R.; Connock, M.; Johnson, S.; Clarke, A.; Taylor-Phillips, S. Newborn screening for long-chain 3-hydroxyacyl-CoA dehydrogenase and mitochondrial trifunctional protein deficiencies using acylcarnitines measurement in dried blood spots - a systematic review of test accuracy (2021), Front. Pediatr., 9, 606194 .
[Khare 2020] Khare, T.; Khare, S.; Angdisen, J.J.; Zhang, Q.; Stuckel, A.; Mooney, B.P.; Ridenhour, S.E.; Gitan, R.S.; Hammoud, G.M.; Ibdah, J.A. Defects in long-chain 3-hydroxy acyl-CoA dehydrogenase lead to hepatocellular carcinoma A novel etiology of hepatocellular carcinoma (2020), Int. J. Cancer, 147, 1461-1473 .